Pathway figure: Immune Underpinnings of Barrett’s-Associated Adenocarcinogenesis: a Retrial of Nefarious Immunologic Co-Conspirators
Paper: The Immune Underpinnings of Barrett’s-Associated Adenocarcinogenesis: a Retrial of Nefarious Immunologic Co-Conspirators. Louisa Tambunting, et al. Cell Mol Gastroenterol Hepatol. 2022;13(5):1297-1315. PMC8933845, F1
Text mining of the figure suggests these Homo sapiens genes: TRIB3, IL1B, CASP1, LIF, IL6, IL1A, MT-CO2
Text mining of the figure suggests these Mus musculus genes: Trib3, Il1b, Casp1, Lif, Il6, Il1a, mt-Co2

Caption: Inflammatory starting line. Damage-associated molecular pattern molecules (DAMP), resulting from GERD tissue damage, induce the formation and activity of the nucleotide-binding oligomerization domain–like receptor pyrin domain containing 3 (NLRP3) inflammasome and cytokine release. Pro-IL1β is cleaved by the inflammasome and caspase 1 into its active form, followed by release of both IL1β and TNFα from tissue resident monocytes and macrophages. IL1β recruits monocytes from the bone marrow— whose arrival and exposure to further IL1β, TNFα largely through TNFR2-receptor engagement, and GERD constituents—further amplifies the inflammatory response. The presence of TNFR1 and/or TNFR2 receptors dictate the specificity of the response to TNFα exposure and the induction of inflammatory cytokines, such as IL6 and IL8, to further increase TNFα messenger RNA transcription via NF-κB transcription factor activation. Exposure of esophageal epithelial cells to IL1β and TNFα results in pathway activations in a cell type and pathology-specific manner. Both exogenous IL1β and TNFα may initiate phosphorylation-dependent signaling in epithelial cells through the IκB kinase complex, resulting in phosphorylation and ubiquitination of IκBα, subsequent release of the NF-κB transcription factor, and translocation into the nucleus to induce inflammatory cytokine and prostaglandin production (IL8, IL6, LIF, and COX2). IL1β and TNFα signaling may be suppressed by the initiation of feedback regulators such as the IL1RA-receptor antagonist, IκBα replenishment, and induction of the noncanonical pseudokinase tribbles homology 3 (TRIB3), which acts to block phosphorylation of IκBα. Mounting evidence suggests tissue- and cell type–specific responses to bile acid and acid reflux, especially when comparing between normal esophageal and metaplastic tissues.,, , ,, , , , , , , , CASP1, Caspase 1; PAMP, Pathogen-associated molecular pattern; TNFA, Tumor necrosis factor alpha.
